CPD-17136 (cpd36805) in ModelSEED biochemistry

formula C25H39N2O9PRS, charge -2; SMILES *[NH2+][C@@H](COP(=O)([O-])OCC(C)(C)[C@@H](O)C(=O)NCCC(=O)NCCSC(=O)CC(=O)/C=C/C=C/C(C)=C/C(C)CC)C(*)=O

Synonyms: a (4E,6E,8E)-8,10-dimethyl-3-oxododeca-4,6,8-trienoyl-ACP; an 8,10-dimethyl-3-oxo-4,6,8-dodecatrienoyl-ACP; an 8,10-dimethyl-3-oxo-4,6,8-dodecatrienoyl-[acp]

MetaCyc CPD-17136

Formed in:
- 5 NADPH + 2 S-Adenosyl-L-methionine + Acetyl-CoA + 7 H+ + 5 Malonyl-CoA + ACP <=> 4 H2O + 5 NADP + 6 CoA + 5 CO2 + 2 S-Adenosyl-homocysteine + CPD-17136 (rxn41807)
Consumed in:
- ATP + L-Tyrosine + CPD-17136 <=> PPi + AMP + ACP + prebassianin A (rxn44164)